Caption: Each graph is composed of columns for each of the seven developmental stages, from left (S1) to right (S7), and rows representing each candidate gene. CHS: chalcone synthase; CHI: chalcone isomerase; F3H: flavanone 3-hydroxylase; F3’H: flavanoid 3’-hydroxylase; DFR: dihydroflavonol 4-reductase; ANS/LDOX: anthocyanidin synthase/ leucocyanidin oxygenase; F3GT: flavonoid 3-O-glucosyltransferase; FLS: flavonol synthesis; LAR: leucocyanidin reductase; ANR: anthocyanin reductase; 5GTs: 5-glucosyltransferases; RTs: rhamnosyltransferases; ATs: acyltransferases; MTs: methyltransferases. Expression level was represented by a color scale ranging from saturated green for RPKM = 0 to saturated red for RPKM = 100. Insert broken line graphs are the verification through qRT-PCR from three biological replicates. Error bars represent SE. Asterisks indicate significantly different (**P<0.01) from value at 110 DAA (S5).
Paper: Gene Expression Profiling of Development and Anthocyanin Accumulation in Kiwifruit (Actinidia chinensis) Based on Transcriptome Sequencing. Wenbin Li, et al. PLoS One. 2015;10(8):e0136439. PMC4547809, Fig 6
Pathway figure: Gene Expression Profiling of Development and Anthocyanin Accumulation in Kiwifruit (Actinidia chinensis) Based on Transcriptome Sequencing
